Automatic matches of the figure's words to Homo sapiens gene names (unchecked): BST2, TLR4, ITGA6, FASN, CD109, PRKCB, PTK2, SRC, PRKCG, SLC8A1, PRKCA, ITGAV, ILK, ADAM10, PTPRE, INSR, IRS2, IRS4

Caption: Known relationships between the candidate genes. Candidate genes are shown in red if they have only output connections. The ratio of input and output connections determines how thin they are. Completely white genes have only input connections. The network of candidate genes was expanded by fetching genes 1 step downstream. The downstream genes are shown in gray. Nodes that share all their connections and properties were combined in order to reduce the complexity of the graph. The joint nodes are labeled with group# and the participating entities are as follows: group1 = ACTB, ACTG1; group2 = cell–cell adhesion, phosphorylation; group3 = cellular protein metabolic process, lipid storage, lipid transport, lipoprotein metabolic process, low-density lipoprotein particle receptor biosynthetic process, macrophage derived foam cell differentiation; group4 = cysteine-type endopeptidase activity, interleukin-12 production, macrophage activation, T cell mediated immune response to tumor cell; group5 = DYNC1H1, DYNC1I1, DYNC1I2, DYNC1LI1, DYNC1LI2, DYNC2H1; group6 = epidermal growth factor receptor signaling pathway, nerve growth factor receptor signaling pathway; group7 = innate immune response, interferon-alpha production, interleukin-10 production; group8 = interferon-gamma production, interleukin-6 production; group9 = LAMA1, LAMA2, LAMA3, LAMA4, LAMA5, LAMB2, LAMB3, LAMB4, LAMC2, LAMC3; group10 = osteoblast proliferation, phagocytosis; group11 = RP11-631M21.2, TUBB1, TUBB2A, TUBB2B, TUBB3, TUBB4, TUBB4Q, TUBB6; group12 = TUBB, TUBB2C. Green and blue borders refer to up and down regulated genes, respectively. Light gray is used to emphasize stably expressed genes. Known regulations are shown with bold borders whereas the predictions are kept thin. (For interpretation of the references to color in this figure legend, the reader is referred to the web version of this article.)
Paper: An optimized isolation of biotinylated cell surface proteins reveals novel players in cancer metastasis. Piia-Riitta Karhemo, et al. J Proteomics. ;77:87-100. PMC3508169, Fig. 2
Pathway figure: Known relationships between the candidate genes
